Relations of Homo sapiens INHCAP in Comparative Toxicogenomics Database, through Pathway Commons

INHCAP is affected by triclosan [PMID 34681664].